Pathway figure: The genetically engineered central metabolic pathway under anaerobic conditions showing the activation of the Sbm operon (sbm, ygfD, and ygfG), and the expression of various adhEs used in this study
Paper: Manipulating the sleeping beauty mutase operon for the production of 1-propanol in engineered Escherichia coli. Kajan Srirangan, et al. Biotechnol Biofuels. 2013;6:139-139. PMC3850637, F1
Automatic matches of the figure's words to Homo sapiens gene names (unchecked): RICTOR, ESPL1, PRKG1, PTCRA, CXCL1, WDTC1, MAP4K3, GRHL1

Caption: The genetically engineered central metabolic pathway under anaerobic conditions showing the activation of the Sbm operon (sbm, ygfD, and ygfG), and the expression of various adhEs used in this study. Red colored gene names above or beside dashed lines represent diverting pathways; metabolites in red boxes are unwanted. Genes in green represent the necessary genes for 1-propanol conversion from glucose; those that are in bold font and boxed represent genes expressed via episomal plasmids.
